Fabp6, fatty acid binding protein 6, ileal (gastrotropin) (Mus musculus)
============================================================

Lipid-related gene in the LIPID MAPS Proteome Database (LMP002053). Gene ID 16204. UniProt P51162.

Synonyms: GT; I-15P; I-BABP; ILBP; ILBP3; Illbp
Alternate names: gastrotropin; ileal lipid-binding protein; fatty acid-binding protein 6; ileal bile acid-binding protein
Map Location: 11 B1.1 11 25.81 cM
Summary: The protein encoded by this gene is part of the fatty acid binding protein family (FABP). FABPs are a family of small, highly conserved, cytoplasmic proteins that bind long-chain fatty acids and other hydrophobic ligands and participate in fatty acid uptake, transport, and metabolism. This protein functions within the ileum, the distal 25-30% of the small intestine, and plays a role in enterohepatic circulation of bile acids and cholesterol homeostasis. In humans, it has been reported that polymorphisms in FABP6 confer a protective effect in obese individuals from developing type 2 diabetes. In mice deficiency of this gene affects bile acid metabolism in a gender-specific manner and was reported to be required for efficient apical to basolateral transport of conjugated bile acids. [provided by RefSeq, Jan 2013]
Function: Ileal protein which stimulates gastric acid and pepsinogen secretion. Seems to be able to bind to bile salts and bilirubins.
Similarity: Belongs to the calycin superfamily. Fatty-acid binding protein (FABP) family. {ECO:0000305}.
Subcellular Location: Cytoplasm.
KEGG pathways: PPAR signaling pathway
Reactome pathways: Recycling of bile acids and salts
GO function: lipid binding (IEA); transporter activity (IEA)
GO process: bile acid metabolic process (TAS)
GO component: cytoplasm (IEA)
Domains: Calycin; Calycin-like; Cytosolic fatty-acid binding